Organism: Dictyostelium discoideum (Social amoeba)

Member: Delta(3,5)-Delta(2,4)-dienoyl-CoA isomerase, mitochondrial, gene ech1, UniProt Q54SS0, EC 5.3.3.-
  (3E,5Z)-octadienoyl-CoA = (2E,4E)-octadienoyl-CoA [RHEA:45244]
  (3E,5Z,8Z,11Z,14Z)-eicosapentaenoyl-CoA = (2E,4E,8Z,11Z,14Z)-eicosapentaenoyl-CoA [RHEA:45224]
  Location: Mitochondrion
  Evidence for the pathway: by similarity
Member: Probable enoyl-CoA hydratase, mitochondrial, gene echs1, UniProt Q1ZXF1, EC 4.2.1.17
  a (2E)-enoyl-CoA + H2O => a (3S)-3-hydroxyacyl-CoA [RHEA:16105]
  a (3E)-enoyl-CoA + H2O => a 4-saturated-(3S)-3-hydroxyacyl-CoA [RHEA:20724]
  (2E)-butenoyl-CoA + H2O => (3S)-3-hydroxybutanoyl-CoA [RHEA:26558]
  3-methylbut-2-enoyl-CoA + H2O => 3-hydroxyisovaleryl-CoA [RHEA:31079]
  acryloyl-CoA + H2O => 3-hydroxypropanoyl-CoA [RHEA:26518]
  (2E)-butenoyl-CoA + H2O => 3-hydroxybutanoyl-CoA [RHEA:45584]
  Location: Mitochondrion matrix
  Function: Straight-chain enoyl-CoA thioesters from C4 up to at least C16 are processed, although with decreasing catalytic rate.
Member: Peroxisomal multifunctional enzyme A, gene mfeA, UniProt Q9NKW1, EC 1.1.1.35
  a (3S)-3-hydroxyacyl-CoA + NAD(+) = a 3-oxoacyl-CoA + NADH + H(+) [RHEA:22432]
  Location: Peroxisome

Pathway: fatty acid beta-oxidation (lipid metabolism) in Dictyostelium discoideum (Social amoeba).
